Organism: Homo sapiens
Source: CORUM
Cell line: HEK293 cells
Purification: x-ray crystallography
Reference: PMID 21854986

Subunits (3):
- IFNAR2 (interferon alpha and beta receptor subunit 2): Interferon alpha/beta receptor 2
- IFNW1 (interferon omega 1): Interferon omega-1
- IFNAR1 (interferon alpha and beta receptor subunit 1): Interferon alpha/beta receptor 1

Complex: IFNAR1-IFNAR2-IFNW1 complex
Type I Interferons (IFNs) are important cytokines for innate immunity against viruses and cancer.
Synonyms: IFN alpha receptor-IFN omega1 complex; Type I IFN receptor-IFN omega1 complex; Type I interferon receptor-Interferon omega1 complex; IFNAR1-IFNAR2-IFNW1 complex; IFNomega1 ternary complex
Functions: cytokine-mediated signaling pathway; regulation of tyrosine phosphorylation of STAT protein; innate immune response; defense response to virus; type I interferon-mediated signaling pathway
